EC 1.1.1.46: L-arabinose 1-dehydrogenase (BRENDA)
Synonyms: arabinose dehydrogenase, dehydrogenase, L-arabinose, L-arabinose dehydrogenase, L-AraDH
KEGG pathways: Ascorbate and aldarate metabolism
MetaCyc pathways: L-arabinose degradation III; L-arabinose degradation IV; L-arabinose degradation V
BRENDA pathways: degradation of pentoses

Protein in Haloferax volcanii: xacB (D4GP33) [Johnsen 2013]
Natural substrates and products in Haloferax volcanii: L-arabinose + NAD+ -> L-arabinono-1,4-lactone + NADH + H+ [Johnsen 2013]; L-arabinose + NADP+ -> L-arabinono-1,4-lactone + NADPH + H+ [Johnsen 2013]
Substrates and products in Haloferax volcanii: no activity with ribose, D-glucose, D-talose, D-galactose, D-arabinose, D-xylose, D-mannose, L-mannose and D-fructose [Johnsen 2013]
Cofactors in Haloferax volcanii: NAD+ (the enzyme shows slight preference for NADP+ over NAD+) [Johnsen 2013]; NADP+ (the enzyme shows slight preference for NADP+ over NAD+) [Johnsen 2013]
Metals and ions in Haloferax volcanii: K+ (dependent on with with maximal activity at 1.5 M) [Johnsen 2013]; Na+ (dependent on with with maximal activity at 1.0 M) [Johnsen 2013]
KM in Haloferax volcanii: 2 mM for NAD+ (at pH 8.5 and 45°C) [Johnsen 2013]; 2.1 mM for NADP+ (at pH 8.5 and 45°C) [Johnsen 2013]
Function in Haloferax volcanii: metabolism (the enzyme is functionally involved in L-arabinose catabolism but not in D-xylose degradation) [Johnsen 2013]
Subunits in Haloferax volcanii: homotetramer (2 * 28000, SDS-PAGE) [Johnsen 2013]; homotetramer (2 * 27800, calculated from amino acid sequence) [Johnsen 2013]
Molecular weight in Haloferax volcanii: 27800 Da [Johnsen 2013]; 28000 Da (2 * 28000, SDS-PAGE) [Johnsen 2013]; 130000 Da (gel filtration) [Johnsen 2013]
pH optimum in Haloferax volcanii: 8.5 [Johnsen 2013]
pH range in Haloferax volcanii: 6-10 (50% activity at pH 6.0 and 10.0) [Johnsen 2013]
Temperature optimum in Haloferax volcanii: 45 °C [Johnsen 2013]
Cloning in Haloferax volcanii: expressed in Escherichia coli Rosetta (DE3)-pLysS cells [Johnsen 2013]
Purification in Haloferax volcanii: Sepharose CL 4B column chromatography, phenyl Sepharose column chromatography, and Superdex 200 gel filtration [Johnsen 2013]
Renaturation in Haloferax volcanii: refolding buffer contains 3 M KCl, L-arabinose, NADP+ and glutathione [Johnsen 2013]
Names used in Haloferax volcanii: L-arabinose dehydrogenase [Johnsen 2013]; L-AraDH [Johnsen 2013]

Protein in Pelomonas saccharophila: studied in [Weimberg 1955]
Natural substrates and products in Pelomonas saccharophila: L-arabinose + NAD+ -> L-arabinono-1,4-lactone + NADH + H+ [Weimberg 1955]
Substrates and products in Pelomonas saccharophila: L-arabinose + NAD+ -> L-arabinono-1,4-lactone + NADH + H+ (no activity with NADP+) [Weimberg 1955]
Cofactors in Pelomonas saccharophila: NAD+ (no activity with NADP+) [Weimberg 1955]
pH optimum in Pelomonas saccharophila: 8 (assay at) [Weimberg 1955]; 12 (activity increases with pH up to pH 12. At pH 13 the reaction is completely inhibited, cell free preparation) [Weimberg 1955]
pH range in Pelomonas saccharophila: 12 (activity increases with increasing pH up to pH 12. At pH 13 the reaction is completely inhibited, cell free preparation) [Weimberg 1955]
Storage in Pelomonas saccharophila: -20°C, stable for at least 2 weeks [Weimberg 1955]
Purification in Pelomonas saccharophila: partial [Weimberg 1955]

Protein in Haloferax volcanii H26: xacB (D4GP33) [Johnsen 2013]
Natural substrates and products in Haloferax volcanii H26: L-arabinose + NAD+ -> L-arabinono-1,4-lactone + NADH + H+ [Johnsen 2013]; L-arabinose + NADP+ -> L-arabinono-1,4-lactone + NADPH + H+ [Johnsen 2013]
Substrates and products in Haloferax volcanii H26: no activity with ribose, D-glucose, D-talose, D-galactose, D-arabinose, D-xylose, D-mannose, L-mannose and D-fructose [Johnsen 2013]

Natural substrates and products in Haloferax volcanii DSM 3757: L-arabinose + NAD+ -> L-arabinono-1,4-lactone + NADH + H+ [Johnsen 2013]; L-arabinose + NADP+ -> L-arabinono-1,4-lactone + NADPH + H+ [Johnsen 2013]
Substrates and products in Haloferax volcanii DSM 3757: no activity with ribose, D-glucose, D-talose, D-galactose, D-arabinose, D-xylose, D-mannose, L-mannose and D-fructose [Johnsen 2013]

References:
[Weimberg 1955] Weimberg, R.; Doudoroff, M. The oxidation of L-arabinose by Pseudomonas saccharophila (1955), J. Biol. Chem., 217, 607-624.
[Johnsen 2013] Johnsen, U.; Sutter, J.M.; Zaiß, H.; Schönheit, P. L-Arabinose degradation pathway in the haloarchaeon Haloferax volcanii involves a novel type of L-arabinose dehydrogenase (2013), Extremophiles, 17, 897-909.